Automatic matches of the figure's words to Homo sapiens gene names (unchecked): DUSP22, SMAD3, SMAD2, CDH5

Caption: The signaling pathways of DUSP22 in EndMT. During TGF-β-induced EndMT, the expression of DUSP22 is downregulated. This decrease in DUSP22 expression level aggravated EndMT, while the overexpression of DUSP22 ameliorated EndMT in HUVECs. DUPS22 affects EndMT through smad2/3 and MAPK signaling pathways
Paper: DUSP22 Ameliorates Endothelial-to-Mesenchymal Transition in HUVECs through Smad2/3 and MAPK Signaling Pathways. Lu Chen, et al. Cardiovasc Ther. 2024;2024(NA). PMC10942825, F6
Pathway figure: Signaling pathways of DUSP22 in EndMT
